microRNA: hsa-miR-1199-3p
Species: Homo sapiens
Database: miRTarBase
Content: experimentally tested microRNA to target interactions; genes are those of the organism named

Weak evidence from HITS-CLIP, PMID 19536157 (1):
ARHGAP27

Weak evidence from HITS-CLIP, PMID 23824327 (1):
DNA2

Weak evidence from PAR-CLIP, PMID 23592263 (8):
ABCC5, BLCAP, DNAH17, KIAA1614, SCAMP4, SLC11A1, SLC9A3, TXNDC5

Weak evidence from PAR-CLIP, PMID 24398324 (1):
- CCND1 (cyclin D1)

Weak evidence from PAR-CLIP, PMID 26701625 (7):
- FOXK1 (forkhead box K1)
- GREM2 (gremlin 2, DAN family BMP antagonist)
- ASB16 (ankyrin repeat and SOCS box containing 16)
- PTPN18 (protein tyrosine phosphatase non-receptor type 18)
- CEP170B (centrosomal protein 170B)
- PTBP1 (polypyrimidine tract binding protein 1)
- HRAS (HRas proto-oncogene, GTPase)
